Compound: 16alpha,17beta-Estriol 17-(beta-D-glucuronide)
KEGG compound C11346

Properties:
- Formula: C24H32O9
- Exact mass: 464.2046
- Mol weight: 464.50

Classification:
- Lipids > ST  Sterol lipids > ST02 Steroids > ST0201 C18 steroids (estrogens) and derivatives
- Lipids > ST  Sterol lipids > ST05 Steroid conjugates > ST0501 Glucuronides
- Glycosides > O-glycosides > Saponins > Steroid

Cross-references:
- CAS: 7219-89-8
- PubChem: 13521
- LIPIDMAPS: LMST05010019
- NIKKAJI: J745.319A
